3alpha,11beta,21-Trihydroxy-20-oxo-5beta-pregnan-18-al (cpd03255) in ModelSEED biochemistry

formula C21H32O5, charge 0, mass 364.0; SMILES C[C@]12CC[C@@H](O)C[C@H]1CC[C@@H]1[C@@H]2[C@@H](O)C[C@]2(C=O)[C@@H](C(=O)CO)CC[C@@H]12; InChIKey YWTDWORQGPLRLL-RXKIGOLRSA-N

KEGG C05474

Consumed in:
- NAD + 3alpha,11beta,21-Trihydroxy-20-oxo-5beta-pregnan-18-al <=> NADH + H+ + 11beta,21-Dihydroxy-3,20-oxo-5beta-pregnan-18-al (rxn03305, EC 1.1.1.50)
- NADP + 3alpha,11beta,21-Trihydroxy-20-oxo-5beta-pregnan-18-al <=> NADPH + H+ + 11beta,21-Dihydroxy-3,20-oxo-5beta-pregnan-18-al (rxn03306, EC 1.1.1.50)